Other semaphorin interactions
Signed pathway graph from Reactome. Organism: Homo sapiens.
Genes (9): PLXNB3, PLXNC1, PLXND1, SEMA3E, SEMA4A, SEMA5A, SEMA6A, SEMA6D, SEMA7A

- Sema7A:Integrin alpha1beta1 is a complex of Integrin alpha 1 beta 1, SEMA7A
- Sema7A:Plexin-C1 is a complex of SEMA7A, PLXNC1
- Sema3E bound to Plexin D1 receptor is a complex of SEMA3E, UniProt:Q9Y4D7 PLXND1 subunit 47 1925 47-1925
- Sema4A:Plexin-D1 is a complex of SEMA4A, UniProt:Q9Y4D7 PLXND1 subunit 47 1925 47-1925
- Sema5A:Plexin-B3 is a complex of PLXNB3, SEMA5A
- Sema6A:Plexin-A (2and 4) is a complex of Plexin-A (2 and 4), SEMA6A
- Plexin-A1:Sema6D:Trem2:DAP12 is a complex of Plexin-A1-Trem2-DAP12, SEMA6D